Data on one enzyme class from the literature (BRENDA) (part 2 of 34)
Reaction: 5,6,7,8-tetrahydrofolate + NADP+ = 7,8-dihydrofolate + NADPH + H+

Enzyme: EC 1.5.1.3: dihydrofolate reductase.
Protein:
- L1210 lymphoma cells, amethopterin-resistant; Mus musculus [Kraut 1987, Freisheim 1984, Huennekens 1976]
- R-plasmid encoded, trimethoprim-resistant; Klebsiella aerogenes [Kraut 1987]
- altered enzyme encoded by amplified genes in cultured fibroblasts; Mus musculus [Haber 1981]
- amethopterin-resistant; Escherichia coli, Lacticaseibacillus casei [Huennekens 1976]
- amethopterin-resistant strain; Enterococcus faecium [D'Souza 1972]
- antifolate-resistant strain; Lacticaseibacillus casei [Pastore 1974]
- baby hamster kidney cells; Cricetulus sp. [Huennekens 1976]
- bifunctional dihydrofolate reductase-thymidylate synthase; Trypanosoma brucei [Sienkiewicz 2008]
- bifunctional dihydrofolate reductase/thymidylate synthase; Plasmodium malariae [Tanomsing 2007]
- bifunctional enzyme dihydrofolate reductase-thymidylate synthase; Leishmania major [Nare 1997]
- bifunctional enzyme dihydrofolate reductase-thymidylate synthase; methotrexate-resistant strain with altered enzyme; Leishmania major [Arrebola 1994]
- bifunctional enzyme: dihydrofolate reductase-thymidylate synthase EC 2.1.1.45; Crithidia fasciculata, Plasmodium berghei [Freisheim 1984, Ferone 1980]
- bifunctional enzyme: pteridine reductase-dihydrofolate reductase; Crithidia fasciculata [Oe 1983]
- c.86 + 60_78 insertion/deletion polymorphism is associated with serum and red blood cell folate concentrations in women; Homo sapiens [Stanislawska-Sachadyn 2008]
- calf; Bos taurus [Kaufman 1974, Huennekens 1976]
- cancer patients with and without thrombosis; Homo sapiens [Eroglu 2008]
- carcinoma Walker 256; Rattus norvegicus [Johnson 1982]
- children with acute lymphoblastic leukemia; Homo sapiens [Dulucq 2008]
- chinese hamster, methotrexate-sensitive and methotrexate-resistant cells; Cricetulus griseus [Gupta 1977a]
- cultured mammalian cells, overview; Mammalia, Homo sapiens [Freisheim 1984, Hamlin 1990, Gauldie 1973]
- expression in Escherichia coli; Halalkalibacterium halodurans [Redecke 2007]
- extremely halophilic archaebacterium; Haloferax volcanii [Blecher 1993]
- green algae, thymidylate synthase and dihydrofolate reductase cannot be dissociated from each other; Tetradesmus obliquus [Bachmann 1987]
- human virus produced in cultured lymphoma derived B-cells; Human gammaherpesvirus 8 [Cinquina 2000]
- human-derived; Pneumocystis carinii [Ma 2000]
- i.e. Helicoverpa virescens, tobacco budworm; Heliothis virescens [Walker 2000]
- isoenzymes type I and type II, resistant to trimethoprim; Escherichia coli [Baccanari 1977]
- isolated from Sudanese patients treated with sulphadoxine/pyrimethamine or sulphadoxine/pyrimethamine plus chloroquine; Plasmodium falciparum [A-Elbasit 2007]
- isolated from infected Kenyan adults; Plasmodium falciparum [Hamel 2008]
- isolates from Car Nicobar Island, India; Plasmodium falciparum [Ahmed 2006]
- isolates from Cote d'Ivoire; Plasmodium falciparum [Djaman 2007]
- isolates from Malawi; Plasmodium falciparum [Juliano 2008]
- isolates from Mozambique; Plasmodium falciparum [Fernandes 2007]
- isolates from Sri Lanka; Plasmodium vivax [Schousboe 2007]
- isolates from southern Mozambique; Plasmodium falciparum [Raman 2008]
- isozyme hDHFR-1 from gene hdrA and isozyme hDHFR-2 from gene hdrB; extremely halophilic archaebacterium; Haloferax volcanii [Ortenberg 2000]
- isozyme type II, R-plasmid encoded; trimethoprim-resistant strain; Escherichia coli [Smith 1979a]
- isozymes I and II; amethopterin-resistant; Lacticaseibacillus casei [Gundersen 1972]
- methicillin-sensitive and -resistant strains; Staphylococcus aureus, Streptococcus mitis, Streptococcus pneumoniae [Bowker 2009]
- methotrexate resistant bifunctional enzyme: thymidylate synthase-dihydrofolate reductase; Leishmania tropica [Meek 1985]
- methotrexate-resistant; Lacticaseibacillus casei [Dann 1976]
- methotrexate-resistant WIL-2 lymphoblastoid cells; Homo sapiens [Kraut 1987, Freisheim 1984, Roth 1983, Thibault 1989, Jarabak 1971, Delcamp 1983, Cinquina 2000]
- methotrexate-resistant form; Streptococcus pneumoniae [Freisheim 1984, Sirotnak 1971]
- methotrexate-resistant mutant; Escherichia coli [Poe 1972]
- methotrexate-resistant; amethopterin-resistant; Lacticaseibacillus casei [Davies 1982]
- methotrexate-sensitive cell line HeLa BU-25, methotrexate-insensitive cell line VA2-B; methotrexate-resistant WIL-2 lymphoblastoid cells; Homo sapiens [Morandi 1981]
- mothers of a spina bifida affected child, spina biWda patients, and controls; Homo sapiens [van der Linden 2007]
- multiple forms; Mus musculus [Fan 1980]
- overview; Bacteria, vertebrata, protozoa, Bos taurus, Enterococcus faecium, Gallus gallus, Sus scrofa, Mus musculus, Pigeon [Kraut 1987, Freisheim 1984, Roth 1983, Baker 1969]
- patients with osteosarcoma; Homo sapiens [Scionti 2008]
- phage type 179, R-plasmid enzyme, isozyme type III; Salmonella enterica subsp. enterica serovar Typhimurium [Joyner 1984]
- plasmid-encoded isoform R67; Escherichia coli [Feng 2008]
- polymorphisms in Indian field isolates; Plasmodium vivax [Prajapati 2007]
- pyrimethamine-sensitive and pyrimethamine-resistant strain; Plasmodium berghei [Ferone 1970]
- rat-derived; Pneumocystis carinii [Delves 1993]
- recombinant human-derived and rat-derived enzyme; Pneumocystis jirovecii [Cody 2005b]
- several Ser108 mutants; Plasmodium falciparum [Sirawaraporn 1997]
- strains: MB3746, MB 3747 of K12; trimethoprim-resistant strain; Escherichia coli [Poe 1979]
- thermophilic bacterium; Thermotoga maritima [Wilquet 1998]
- three different forms I, IIa and IIb; Crithidia fasciculata [Iwai 1981]
- trimethoprim-resistant enzyme; Staphylococcus aureus, Staphylococcus aureus CM.S2 [Sekiguchi 2005]
- trimethoprim-resistant strain; Escherichia coli [Baccanari 1975]
- trimethoprim-resistant strain; bifuntional enzyme with dihydrofolate reductase and thymidylate synthase activity; Trypanosoma brucei [Gamarro 1995]
- trimethoprim-susceptible strain PC 174 and trimethoprim-resistant strain PC 178; Burkholderia cepacia [Burns 1989]
- var. durans; Enterococcus faecium A [Nixon 1968]
- various strains; Escherichia coli [Freisheim 1984]
- wild carrot, enzyme complex with dihydrofolate reductase activity, thymidylate synthase activity and three other polypeptides of unknown function; Daucus carota [Toth 1987]
- wild type and methotrexate-resistant; Cricetulus sp. [Nakamura 1972]
- wild-type and mutant enzymes recombinant from Escherichia coli; Plasmodium vivax [Tahar 2001]
- wild-type and mutant forms; Streptococcus pneumoniae [Sirotnak 1970]
- wild-type and mutants; Escherichia coli [Shaw 1999]
- A0A0M3KKX1; Staphylococcus aureus, Staphylococcus aureus ET3-1 [BRENDA reference 764628]
- A0A0S4L1K0; Lactiplantibacillus plantarum [Khiralla 2019]
- A0A0S4TER9 (chain A); Cryptosporidium hominis [Pelphrey 2007]
- BC_2192 (Q81E04); Bacillus cereus [Joska 2006]
- Bgdhfr-ts (B5U9U8) (gene dhfr-ts); Babesia gibsoni [Aboge 2008]
- DFR1 (P22906); Candida albicans [DeJarnette 2020]
- dfrA (P13955); Staphylococcus aureus [Heaslet 2009]
- dfrA (Q81R22); Bacillus anthracis [Joska 2006, Bennett 2007, Bourne 2009, Beierlein 2009, Beierlein 2008, Bennett 2009, Beierlein 2010]
- dfrB (Q8KQF2), dfrA (Q8KQF3) (dfrB (Q8KQF2): isoform DfrB; dfrA (Q8KQF3): isoform DFRa); Methylorubrum extorquens [Burton 2018]
- DHFR (G4VJD6); Schistosoma mansoni [Serrao 2017]
- DHFR (P00374); Homo sapiens [Gangjee 2006, Anderson 2007, Gangjee 2008a, Gangjee 2008b, Volpato 2007, Horst 2007, Schormann 2008, Gangjee 2008c, Cody 2009a, Cody 2009b, Banjanac 2009, Gangjee 2009b, Chazarra 2010, Schormann 2010, Cody 2015, Cody 2013, Lamb 2014, Garro Martinez 2017, Wang 2016, Lee 2021, Adesina 2021, Uddin 2020]
- DHFR (P00374), DHFR2 (Q86XF0); Homo sapiens [Hughes 2015]
- Dhfr (P00375); Mus musculus [Cody 2008a, Remy 2007, Hughes 2015, Lim 2014]
- DHFR (P00378); Gallus gallus [Shrimpton 2003]
- Dhfr (P17719) (expression in Chinese hamster ovary cells); Drosophila melanogaster [Affleck 2006]
- DHFR (Q00NX3) (fragment; bifunctional dihydrofolate reductase-thymidylate synthase); Plasmodium vivax [ONeil 2007]
- dhfR (Q54801); Streptococcus pneumoniae [Lee 2010]
- dhfr (Q6IQS4); Danio rerio [Kao 2008, Sun 2011]
- Dhfr (Q920D2); Rattus norvegicus [Seujange 2008, Hughes 2015]

References:
[Kraut 1987] Kraut, J.; Matthews, D.A. Dihydrofolate reductase (1987), Biol. Macromol. and Assem. (Junak, F. , McPherson, eds. ), 3, 1-71.
[Freisheim 1984] Freisheim, J.H.; Matthews, D.A. The comparative biochemistry of dihydrofolate reductase (1984), Folate Antagonists Ther. Agents (Sirotnak, F. M. , ed. ), 1, 69-131.
[Hamlin 1990] Hamlin, J.L.; Ma, C. The mammalian dihydrofolate reductase locus (1990), Biochim. Biophys. Acta, 1087, 107-125.
[Roth 1983] Roth, B.; Bliss, E.; Beddell, C.R. Inhibitors of dihydrofolate reductase (1983), Top. Mol. Struct. Biol., 3, 363-393.
[Baker 1969] Baker, B.R. Tissue-specific irreversible inhibitors of dihydrofolic reductase (1969), Acc. Chem. Res., 2, 129-136.
[Pastore 1974] Pastore, E.J.; Plante, L.T.; Kisliuk, R.L. Pteroyllysine-agarose in the purification of dihydrofolate reductase (1974), Methods Enzymol., 34, 281-288.
[Kaufman 1974] Kaufman, B.T. Methotrexate-agarose in the purification of dihydrofolate reductase (1974), Methods Enzymol., 34, 272-281.
[Huennekens 1976] Huennekens, F.M.; Vitols, K.S.; Whiteley, J.M.; Neef, V.G. Dihydrofolate reductase (1976), Methods Cancer Res., 13, 199-225.
[Thibault 1989] Thibault, V.; Koen, M.J.; Gready, J.E. Enzymic properties of a new mechanism-based substrate for dihydrofolate reductase (1989), Biochemistry, 28, 6042-6049.
[Gundersen 1972] Gundersen, L.E.; Dunlap, R.B.; Harding, N.G.L.; Freisheim, J.H.; Otting, F.; Huennekens, F.M. Dihydrofolate reductase from amethopterin-resistant Lactobacillus casei (1972), Biochemistry, 11, 1018-1023.
[Poe 1972] Poe, M.; Greenfield, N.J.; Hirshfield, J.M.; Williams, M.N.; Hoogsteen, K. Dihydrofolate reductase. Purification and characterization of the enzyme from an amethopterin-resistant mutant of Escherichia coli (1972), Biochemistry, 11, 1023-1030.
[Oe 1983] Oe, H.; Kohashi, M.; Iwai, K. The occurence and properties of pteridine reductase: dihydrofolate reductase in Crithidia fasciculata (1983), Agric. Biol. Chem., 47, 251-258.
[Ferone 1980] Ferone, R.; Roland, S. Dihydrofolate reductase: thymidylate synthase, a bifunctional polypeptide from Crithidia fasciculata (1980), Proc. Natl. Acad. Sci. USA, 77, 5802-5806.
[Iwai 1981] Iwai, K.; Kohashi, M.; Oe, H. Purification and properties of dihydrofolate reductase from Crithidia fasciculata (1981), Agric. Biol. Chem., 45, 113-120.
[Sirotnak 1971] Sirotnak, F.M.; Salser, J.S. Dihydrofolate reductase from Diplococcus pneumoniae. Purification, amino acid composition, and N-terminal amino acid analysis (1971), Arch. Biochem. Biophys., 145, 268-275.
[Sirotnak 1970] Sirotnak, F.M.; Williams, W.A. A dissociable mutant form of diphydrofolate reductase from Diplococcus pneumoniae (1970), Arch. Biochem. Biophys., 136, 580-582.
[Nixon 1968] Nixon, P.F.; Blakley, R.J. Dihydrofolate reductase of Streptococcus faecium. II. Purification and some properties of two dihydrofolate reductases from the amethopterin-resistant mutant Streptococcus faecium var. durans strain A (1968), J. Biol. Chem., 243, 4722-4731.
[D'Souza 1972] D'Souza, L.; Warwick, P.E.; Freisheim, J.H. Purification and properties of dihydrofolate reductase from an amethopterin-resistant strain of Streptococcus faecium (1972), Biochemistry, 11, 1528-1534.
[Baccanari 1975] Baccanari, D.; Phillips, A.; Smith, S.; Sinski, D.; Burchall, J. Purification and properties of Escherichia coli dihydrofolate reductase (1975), Biochemistry, 14, 5267-5273.
[Baccanari 1977] Baccanari, D.P.; Averett, D.; Briggs, C.; Burchall, J. Escherichia coli dihydrofolate reductase: isolation and characterization of two isozymes (1977), Biochemistry, 16, 3566-3572.
[Poe 1979] Poe, M.; Breeze, A.S.; Wu, J.K.; Short, C.R.; Hoogsteen, K. Dihydrofolate reductase from trimethoprim-resistant Escherichia coli MB 3746 and MB 3747. Purification, amino acid composition, and some kinetic properties (1979), J. Biol. Chem., 254, 1799-1805.
[Dann 1976] Dann, J.G.; Ostler, G.; Bjur, R.A.; King, R.W.; Scudder, P.; Turner, P.C.; Roberts, G.C.K.; Burgen, A.S.V.; Harding, N.G.L. Large-scale purification and characterization of dihydrofolate reductase from a methotrexate-resistant strain of Lactobacillus casei (1976), Biochem. J., 157, 559-571.
[Joyner 1984] Joyner, S.S.; Fling, M.E.; Stone, D.; Baccanari, D.P. Characterization of an R-plasmid dihydrofolate reductase with a monomeric structure (1984), J. Biol. Chem., 259, 5851-5856.
[Smith 1979a] Smith, S.L.; Stone, D.; Novak, P.; Baccanari, D.P.; Burchall, J.J. R plasmid dihydrofolate reductase with subunit structure (1979), J. Biol. Chem., 254, 6222-6225.
[Ferone 1970] Ferone, R. Dihydrofolate reductase from pyrimethamine-resistant Plasmodium berghei (1970), J. Biol. Chem., 245, 850-854.
[Burns 1989] Burns, J.L.; Lien, D.M.; Hedin, L.A. Isolation and characterization of dihydrofolate reductase from trimethoprim-susceptible and trimethoprim-resistant Pseudomonas cepacia (1989), Antimicrob. Agents Chemother., 33, 1247-1251.
[Meek 1985] Meek, T.D.; Garvey, E.P.; Santi, D.V. Purification and characterization of the bifunctional thymidylate synthetase-dihydrofolate reductase from methotrexate-resistant Leishmania tropica (1985), Biochemistry, 24, 678-686.
[Bachmann 1987] Bachmann, B.; Follmann, H. Deoxyribonucleotide biosynthesis in green algae: characterization of thymidylate synthase-dihydrofolate reductase in Scenedesmus obliquus (1987), Arch. Biochem. Biophys., 256, 244-252.
[Toth 1987] Toth, I.; Lazar, G.; Goodman, H.M. Purification and immunochemical charaterization of a dihydrofolate reductase-thymidylate synthase enzyme complex from wild-carrot cells (1987), EMBO J., 6, 1853-1858.
[Gupta 1977a] Gupta, R.S.; Flintoff, W.F.; Siminovitch, L. Purification and properties of dihydrofolate reductase from methotrexate-sensitive and methotrexate-resistant Chinese hamster ovary cells (1977), Can. J. Biochem., 55, 445-452.
[Jarabak 1971] Jarabak, J.; Bachur, N.R. A soluble dihydrofolate reductase from human placenta: purification and properties (1971), Arch. Biochem. Biophys., 142, 417-425.
[Fan 1980] Fan, C.C.; Vitols, K.S.; Huennekens, F.M. Inhibition of dihydrofolate reductase by methotrexate: a new look at an old problem (1980), Adv. Enzyme Regul., 18, 41-52.
[Gauldie 1973] Gauldie, J.; Marshall, L.; Hillcoat, B.L. Purification and properties of dihydrofolate reductase from cultured mammalian cells (1973), Biochem. J., 133, 349-356.
[Nakamura 1972] Nakamura, H.; Littlefield, J.W. Purification, properties, and synthesis of dihydrofolate reductase from wild type and methotrexate-resistant hamster cells (1972), J. Biol. Chem., 247, 179-187.
[Haber 1981] Haber, D.A.; Beverley, S.M.; Kiely, M.L.; Schimke, R.T. Properties of an altered dihydrofolate reductase encoded by amplified genes in cultured mouse fibroblasts (1981), J. Biol. Chem., 256, 9501-9510.
[Morandi 1981] Morandi, C.; Attardi, G. Isolation and characterization of dihydrofolic acid reductase from methotrexate-sensitive and -resistant human cell lines (1981), J. Biol. Chem., 256, 10169-10175.
[Johnson 1982] Johnson, S.J.; Gupta, S.V.; Stevenson, K.J.; Freisheim, J.H. Purification and characterization of dihydrofolate reductase from Walker 256 carcinosarcoma (1982), Can. J. Biochem., 60, 1132-1142.
[Delcamp 1983] Delcamp, T.J.; Susten, S.S.; Blankenship, D.T.; Freisheim, J.H. Purification and characterization of dihydrofolate reductase from methotrexate-resistant human lymphoblastoid cells (1983), Biochemistry, 22, 633-639.
[Davies 1982] Davies, R.W.; Gronenborn, A.M. Molecular cloning of the gene for dihydrofolate reductase from Lactobacillus casei (1982), Gene, 17, 229-233.
[Ma 2000] Ma, L.; Kovacs, J.A. Expression and characterization of recombinant human-derived Pneumocystis carinii dihydrofolate reductase (2000), Antimicrob. Agents Chemother., 44, 3092-3096.
[Delves 1993] Delves, C.J.; Ballantine, S.P.; Tansik, R.L.; Baccanari, D.P.; Stammers, D.K. Refolding of recombinant Pneumocystis carinii dihydrofolate reductase and characterization of the enzyme (1993), Protein Expr. Purif., 4, 16-23.
[Ortenberg 2000] Ortenberg, R.; Rozenblatt-Rosen, O.; Mevarech, M. The extremely halophilic archaeon Haloferax volcanii has two very different dihydrofolate reductases (2000), Mol. Microbiol., 35, 1493-1505.
[Gamarro 1995] Gamarro, F.; Yu, P.L.; Zhao, J.; Edman, U.; Greene, P.J.; Santi, D. Trypanosoma brucei dihydrofolate reductase-thymidylate synthase: gene isolation and expression and characterization of the enzyme (1995), Mol. Biochem. Parasitol., 72, 11-22.
[Shaw 1999] Shaw, D.; Odom, J.D.; Dunlap, R.B. High expression and steady-state kinetic characterization of methionine site-directed mutants of Escherichia coli methionyl- and selenomethionyl-dihydrofolate reductase (1999), Biochim. Biophys. Acta, 1429, 401-410.
[Sirawaraporn 1997] Sirawaraporn, W.; Yongkiettrakul, S.; Sirawaraporn, R.; Yuthavong, Y.; Santi, D.V. Plasmodium falciparum: asparagine mutant at residue 108 of dihydrofolate reductase is an optimal antifolate-resistant single mutant (1997), Exp. Parasitol., 87, 245-252.
[Cinquina 2000] Cinquina, C.C.; Grogan, E.; Sun, R.; Lin, S.F.; Beardsley, G.P.; Miller, G. Dihydrofolate reductase from Kaposi's sarcoma-associated herpesvirus (2000), Virology, 268, 201-217.
[Tahar 2001] Tahar, R.; de Pecoulas, P.E.; Basco, L.K.; Chiadmi, M.; Mazabraud, A. Kinetic properties of dihydrofolate reductase from wild-type and mutant Plasmodium vivax expressed in Escherichia coli (2001), Mol. Biochem. Parasitol., 113, 241-249.
[Blecher 1993] Blecher, O.; Goldman, S.; Mevarech, M. High expression in Escherichia coli of the gene coding for dihydrofolate reductase of the extremely halophilic archaebacterium Haloferax volcanii. Reconstitution of the active enzyme and mutation studies (1993), Eur. J. Biochem., 216, 199-203.
[Walker 2000] Walker, V.K.; Tyshenko, M.G.; Kuiper, M.J.; Dargar, R.V.; Yuhas, D.A.; Cruickshank, P.A.; Chaguturu, R. Tobacco budworm dihydrofolate reductase is a promising target for insecticide discovery (2000), Eur. J. Biochem., 267, 394-402.
[Nare 1997] Nare, B.; Hardy, L.W.; Beverley, S.M. The roles of pteridine reductase 1 and dihydrofolate reductase-thymidylate synthase in pteridine metabolism in the protozoan parasite Leishmania major (1997), J. Biol. Chem., 272, 13883-13891.
[Arrebola 1994] Arrebola, R.; Olmo, A.; Reche, P.; Garvey, E.P.; Santi, D.V.; Ruiz-Perez, L.M.; Gonzalez-Pacanowska, D. Isolation and characterization of a mutant dihydrofolate reductase-thymidylate synthase from methotrexate-resistant Leishmania cells (1994), J. Biol. Chem., 269, 10590-10596.
[Wilquet 1998] Wilquet, V.; Gaspar, J.A.; van de Lande, M.; van de Casteele, M.; Legrain, C.; Meiering, E.M.; Glansdorff, N. Purification and characterization of recombinant Thermotoga maritima dihydrofolate reductase (1998), Eur. J. Biochem., 255, 628-637.
[Shrimpton 2003] Shrimpton, P.; Mullaney, A.; Allemann, R.K. Functional role for Tyr 31 in the catalytic cycle of chicken dihydrofolate reductase (2003), Proteins, 51, 216-223.
[Djaman 2007] Djaman, J.A.; Mazabraud, A.; Basco, L. Sulfadoxine-pyrimethamine susceptibilities and analysis of the dihydrofolate reductase and dihydropteroate synthase of Plasmodium falciparum isolates from Cote d'Ivoire (2007), Ann. Trop. Med. Parasitol., 101, 103-112.
[Sekiguchi 2005] Sekiguchi, J.; Tharavichitkul, P.; Miyoshi-Akiyama, T.; Chupia, V.; Fujino, T.; Araake, M.; Irie, A.; Morita, K.; Kuratsuji, T.; Kirikae, T. Cloning and characterization of a novel trimethoprim-resistant dihydrofolate reductase from a nosocomial isolate of Staphylococcus aureus CM.S2 (IMCJ1454) (2005), Antimicrob. Agents Chemother., 49, 3948-3951.
[Ahmed 2006] Ahmed, A.; Das, M.K.; Dev, V.; Saifi, M.A.; Wajihullah, M.A.; Sharma, Y.D. Quadruple mutations in dihydrofolate reductase of Plasmodium falciparum isolates from Car Nicobar Island, India (2006), Antimicrob. Agents Chemother., 50, 1546-1549.
[Joska 2006] Joska, T.M.; Anderson, A.C. Structure-activity relationships of Bacillus cereus and Bacillus anthracis dihydrofolate reductase: toward the identification of new potent drug leads (2006), Antimicrob. Agents Chemother., 50, 3435-3443.
[Affleck 2006] Affleck, J.G.; Al-Batayneh, K.M.; Neumann, K.; Cole, S.P.; Walker, V.K. Drosophila dihydrofolate reductase mutations confer antifolate resistance to mammalian cells (2006), Eur. J. Pharmacol., 529, 71-78.
[Redecke 2007] Redecke, L.; Brehm, M.A.; Bredehorst, R. Cloning and characterization of dihydrofolate reductase from a facultative alkaliphilic and halotolerant bacillus strain (2007), Extremophiles, 11, 75-83.
[Gangjee 2006] Gangjee, A.; Jain, H.D.; Phan, J.; Lin, X.; Song, X.; McGuire, J.J.; Kisliuk, R.L. Dual inhibitors of thymidylate synthase and dihydrofolate reductase as antitumor agents: design, synthesis, and biological evaluation of classical and nonclassical pyrrolo[2,3-d]pyrimidine antifolates(1) (2006), J. Med. Chem., 49, 1055-1065.
[Cody 2005b] Cody, V.; Chisum, K.; Pope, C.; Queener, S.F. Purification and characterization of human-derived Pneumocystis jirovecii dihydrofolate reductase expressed in Sf21 insect cells and in Escherichia coli (2005), Protein Expr. Purif., 40, 417-423.
[Cody 2008a] Cody, V.; Pace, J.; Rosowsky, A. Structural analysis of a holoenzyme complex of mouse dihydrofolate reductase with NADPH and a ternary complex with the potent and selective inhibitor 2,4-diamino-6-(2-hydroxydibenz[b,f]azepin-5-yl)methylpteridine (2008), Acta Crystallogr. Sect. D, 64, 977-984.
[Seujange 2008] Seujange, Y.; Eiam-Ong, S.; Tirawatnapong, T.; Eiam-Ong, S. Role of angiotensin II on dihydrofolate reductase, GTP-cyclohydrolase 1 and nitric oxide synthase expressions in renal ischemia-reperfusion (2008), Am. J. Nephrol., 28, 692-700.
[Raman 2008] Raman, J.; Sharp, B.; Kleinschmidt, I.; Roper, C.; Streat, E.; Kelly, V.; Barnes, K.I. Differential effect of regional drug pressure on dihydrofolate reductase and dihydropteroate synthetase mutations in southern Mozambique (2008), Am. J. Trop. Med. Hyg., 78, 256-261.
[Juliano 2008] Juliano, J.J.; Trottman, P.; Mwapasa, V.; Meshnick, S.R. Detection of the dihydrofolate reductase-164L mutation in Plasmodium falciparum infections from Malawi by heteroduplex tracking assay (2008), Am. J. Trop. Med. Hyg., 78, 892-894.
[Eroglu 2008] Eroglu, A.; Egin, Y.; Cam, R.; Akar, N. The 19-bp deletion of dihydrofolate reductase (DHFR), methylenetetrahydrofolate reductase (MTHFR) C677T, Factor V Leiden, prothrombin G20210A polymorphisms in cancer patients with and without thrombosis (2008), Ann. Hematol., 88, 73-76.
[Scionti 2008] Scionti, I.; Michelacci, F.; Pasello, M.; Hattinger, C.M.; Alberghini, M.; Manara, M.C.; Bacci, G.; Ferrari, S.; Scotlandi, K.; Picci, P.; Serra, M. Clinical impact of the methotrexate resistance-associated genes C-MYC and dihydrofolate reductase (DHFR) in high-grade osteosarcoma (2008), Ann. Oncol., 19, 1500-1508.
[Tanomsing 2007] Tanomsing, N.; Imwong, M.; Pukrittayakamee, S.; Chotivanich, K.; Looareesuwan, S.; Mayxay, M.; Dolecek, C.; Hien, T.T.; do Rosario, V.E.; Arez, A.P.; Michon, P.; Snounou, G.; White, N.J.; Day, N.P. Genetic analysis of the dihydrofolate reductase-thymidylate synthase gene from geographically diverse isolates of Plasmodium malariae (2007), Antimicrob. Agents Chemother., 51, 3523-3530.
[Feng 2008] Feng, J.; Goswami, S.; Howell, E.E. R67, the other dihydrofolate reductase: rational design of an alternate active site configuration (2008), Biochemistry, 47, 555-565.
[Dulucq 2008] Dulucq, S.; St-Onge, G.; Gagne, V.; Ansari, M.; Sinnett, D.; Labuda, D.; Moghrabi, A.; Krajinovic, M. DNA variants in the dihydrofolate reductase gene and outcome in childhood ALL (2008), Blood, 111, 3692-3700.
[Anderson 2007] Anderson, D.D.; Woeller, C.F.; Stover, P.J. Small ubiquitin-like modifier-1 (SUMO-1) modification of thymidylate synthase and dihydrofolate reductase (2007), Clin. Chem. Lab. Med., 45, 1760-1763.
[Prajapati 2007] Prajapati, S.K.; Joshi, H.; Valecha, N.; Reetha, A.M.; Eapen, A.; Kumar, A.; Das, M.K.; Yadav, R.S.; Rizvi, M.A.; Dash, A.P. Allelic polymorphism in the Plasmodium vivax dihydrofolate reductase gene among Indian field isolates (2007), Clin. Microbiol. Infect., 13, 331-334.
[Kao 2008] Kao, T.T.; Wang, K.C.; Chang, W.N.; Lin, C.Y.; Chen, B.H.; Wu, H.L.; Shi, G.Y.; Tsai, J.N.; Fu, T.F. Characterization and comparative studies of zebrafish and human recombinant dihydrofolate reductases-inhibition by folic acid and polyphenols (2008), Drug Metab. Dispos., 36, 508-516.
[Stanislawska-Sachadyn 2008] Stanislawska-Sachadyn, A.; Brown, K.S.; Mitchell, L.E.; Woodside, J.V.; Young, I.S.; Scott, J.M.; Murray, L.; Boreham, C.A.; McNulty, H.; Strain, J.J.; Whitehead, A.S. An insertion/deletion polymorphism of the dihydrofolate reductase (DHFR) gene is associated with serum and red blood cell folate concentrations in women (2008), Hum. Genet., 123, 289-295.
[ONeil 2007] ONeil, M.T.; Korsinczky, M.L.; Gresty, K.J.; Auliff, A.; Cheng, Q. A novel Plasmodium falciparum expression system for assessing antifolate resistance caused by mutant P. vivax dihydrofolate reductase-thymidylate synthase (2007), J. Infect. Dis., 196, 467-474.
[Bennett 2007] Bennett, B.C.; Xu, H.; Simmerman, R.F.; Lee, R.E.; Dealwis, C.G. Crystal structure of the anthrax drug target, Bacillus anthracis dihydrofolate reductase (2007), J. Med. Chem., 50, 4374-4381.
[Pelphrey 2007] Pelphrey, P.M.; Popov, V.M.; Joska, T.M.; Beierlein, J.M.; Bolstad, E.S.; Fillingham, Y.A.; Wright, D.L.; Anderson, A.C. Highly efficient ligands for dihydrofolate reductase from Cryptosporidium hominis and Toxoplasma gondii inspired by structural analysis (2007), J. Med. Chem., 50, 940-950.
[Gangjee 2008a] Gangjee, A.; Jain, H.D.; Queener, S.F.; Kisliuk, R.L. The effect of 5-alkyl modification on the biological activity of pyrrolo[2,3-d]pyrimidine containing classical and nonclassical antifolates as inhibitors of dihydrofolate reductase and as antitumor and/or antiopportunistic infection agents (2008), J. Med. Chem., 51, 4589-4600.
[Gangjee 2008b] Gangjee, A.; Li, W.; Yang, J.; Kisliuk, R.L. Design, synthesis, and biological evaluation of classical and nonclassical 2-amino-4-oxo-5-substituted-6-methylpyrrolo[3,2-d]pyrimidines as dual thymidylate synthase and dihydrofolate reductase inhibitors (2008), J. Med. Chem., 51, 68-76.
[Volpato 2007] Volpato, J.P.; Fossati, E.; Pelletier, J.N. Increasing methotrexate resistance by combination of active-site mutations in human dihydrofolate reductase (2007), J. Mol. Biol., 373, 599-611.
[A-Elbasit 2007] A-Elbasit, I.E.; Alifrangis, M.; Khalil, I.F.; Bygbjerg, I.C.; Masuadi, E.M.; Elbashir, M.I.; Giha, H.A. The implication of dihydrofolate reductase and dihydropteroate synthetase gene mutations in modification of Plasmodium falciparum characteristics (2007), Malar. J., 6, 108.
[Schousboe 2007] Schousboe, M.L.; Rajakaruna, R.S.; Salanti, A.; Hapuarachchi, H.C.; Galappaththy, G.N.; Bygbjerg, I.C.; Amerasinghe, P.H.; Konradsen, F.; Alifrangis, M. Island-wide diversity in single nucleotide polymorphisms of the Plasmodium vivax dihydrofolate reductase and dihydropteroate synthetase genes in Sri Lanka (2007), Malar. J., 6, 28.
[Fernandes 2007] Fernandes, N.; Figueiredo, P.; do Rosario, V.E.; Cravo, P. Analysis of sulphadoxine/pyrimethamine resistance-conferring mutations of Plasmodium falciparum from Mozambique reveals the absence of the dihydrofolate reductase 164L mutant (2007), Malar. J., 6, 35.
[van der Linden 2007] van der Linden, I.J.; Nguyen, U.; Heil, S.G.; Franke, B.; Vloet, S.; Gellekink, H.; den Heijer, M.; Blom, H.J. Variation and expression of dihydrofolate reductase (DHFR) in relation to spina bifida (2007), Mol. Genet. Metab., 91, 98-103.
[Sienkiewicz 2008] Sienkiewicz, N.; Jaros?awski, S.; Wyllie, S.; Fairlamb, A.H. Chemical and genetic validation of dihydrofolate reductase-thymidylate synthase as a drug target in African trypanosomes (2008), Mol. Microbiol., 69, 520-533.
[Remy 2007] Remy, I.; Campbell-Valois, F.X.; Michnick, S.W. Detection of protein-protein interactions using a simple survival protein-fragment complementation assay based on the enzyme dihydrofolate reductase (2007), Nat. Protoc., 2, 2120-2125.
[Horst 2007] Horst, R.; Fenton, W.A.; Englander, S.W.; Wuethrich, K.; Horwich, A.L. Folding trajectories of human dihydrofolate reductase inside the GroEL GroES chaperonin cavity and free in solution (2007), Proc. Natl. Acad. Sci. USA, 104, 20788-20792.
[Schormann 2008] Schormann, N.; Senkovich, O.; Walker, K.; Wright, D.L.; Anderson, A.C.; Rosowsky, A.; Ananthan, S.; Shinkre, B.; Velu, S.; Chattopadhyay, D. Structure-based approach to pharmacophore identification, in silico screening, and three-dimensional quantitative structure-activity relationship studies for inhibitors of Trypanosoma cruzi dihydrofolate reductase function (2008), Proteins, 73, 889-901.
[Hamel 2008] Hamel, M.J.; Poe, A.; Bloland, P.; McCollum, A.; Zhou, Z.; Shi, Y.P.; Ouma, P.; Otieno, K.; Vulule, J.; Escalante, A.; Udhayakumar, V.; Slutsker, L. Dihydrofolate reductase I164L mutations in Plasmodium falciparum isolates: clinical outcome of 14 Kenyan adults infected with parasites harbouring the I164L mutation (2008), Trans. R. Soc. Trop. Med. Hyg., 102, 338-345.
[Aboge 2008] Aboge, G.O.; Jia, H.; Terkawi, M.A.; Goo, Y.K.; Nishikawa, Y.; Sunaga, F.; Namikawa, K.; Tsuji, N.; Igarashi, I.; Suzuki, H.; Fujisaki, K.; Xuan, X. Cloning, expression and characterization of Babesia gibsoni dihydrofolate reductase-thymidylate synthase: inhibitory effect of antifolates on its catalytic activity and the parasite proliferation (2008), Antimicrob. Agents Chemother., 52, 4072-4080.
[Gangjee 2008c] Gangjee, A.; Qiu, Y.; Li, W.; Kisliuk, R.L. Potent dual thymidylate synthase and dihydrofolate reductase inhibitors: classical and nonclassical 2-amino-4-oxo-5-arylthio-substituted-6-methylthieno[2,3-d]pyrimidine antifolates (2008), J. Med. Chem., 51, 5789-5797.
[Cody 2009a] Cody, V.; Pace, J.; Lin, L.; Gangjee, A. The Z isomer of 2,4-diaminofuro[2,3-d]pyrimidine antifolate promotes unusual crystal packing in a human dihydrofolate reductase ternary complex (2009), Acta Crystallogr. Sect. F, 65, 762-766.
[Bourne 2009] Bourne, C.R.; Bunce, R.A.; Bourne, P.C.; Berlin, K.D.; Barrow, E.W.; Barrow, W.W. Crystal structure of Bacillus anthracis dihydrofolate reductase with the dihydrophthalazine-based trimethoprim derivative RAB1 provides a structural explanation of potency and selectivity (2009), Antimicrob. Agents Chemother., 53, 3065-3073.
[Bowker 2009] Bowker, K.E.; Caspers, P.; Gaucher, B.; MacGowan, A.P. In vitro activities of three new dihydrofolate reductase inhibitors against clinical isolates of Gram-positive bacteria (2009), Antimicrob. Agents Chemother., 53, 4949-4952.
[Cody 2009b] Cody, V.; Pace, J.; Makin, J.; Piraino, J.; Queener, S.F.; Rosowsky, A. Correlations of inhibitor kinetics for Pneumocystis jirovecii and human dihydrofolate reductase with structural data for human active site mutant enzyme complexes (dagger) (double dagger) (2009), Biochemistry, 48, 1702-1711.
[Beierlein 2009] Beierlein, J.M.; Deshmukh, L.; Frey, K.M.; Vinogradova, O.; Anderson, A.C. The solution structure of Bacillus anthracis dihydrofolate reductase yields insight into the analysis of structure-activity relationships for novel inhibitors (2009), Biochemistry, 48, 4100-4108.
[Banjanac 2009] Banjanac, M.; Tatic, I.; Ivezic, Z.; Tomic, S.; Dumic, J. Pyrimido-pyrimidines: A novel class of dihydrofolate reductase inhibitors (2009), Food Technol. Biotechnol., 47, 236-245.
[Beierlein 2008] Beierlein, J.M.; Frey, K.M.; Bolstad, D.B.; Pelphrey, P.M.; Joska, T.M.; Smith, A.E.; Priestley, N.D.; Wright, D.L.; Anderson, A.C. Synthetic and crystallographic studies of a new inhibitor series targeting Bacillus anthracis dihydrofolate reductase (2008), J. Med. Chem., 51, 7532-7540.
[Gangjee 2009b] Gangjee, A.; Li, W.; Kisliuk, R.L.; Cody, V.; Pace, J.; Piraino, J.; Makin, J. Design, synthesis, and X-ray crystal structure of classical and nonclassical 2-amino-4-oxo-5-substituted-6-ethylthieno[2,3-d]pyrimidines as dual thymidylate synthase and dihydrofolate reductase inhibitors and as potential antitumor agents (2009), J. Med. Chem., 52, 4892-4902.
[Bennett 2009] Bennett, B.C.; Wan, Q.; Ahmad, M.F.; Langan, P.; Dealwis, C.G. X-ray structure of the ternary MTX-NADPH complex of the anthrax dihydrofolate reductase: a pharmacophore for dual-site inhibitor design (2009), J. Struct. Biol., 166, 162-171.
[Heaslet 2009] Heaslet, H.; Harris, M.; Fahnoe, K.; Sarver, R.; Putz, H.; Chang, J.; Subramanyam, C.; Barreiro, G.; Miller, J. Structural comparison of chromosomal and exogenous dihydrofolate reductase from Staphylococcus aureus in complex with the potent inhibitor trimethoprim (2009), Proteins, 76, 706-717.
[Chazarra 2010] Chazarra, S.; Aznar-Cervantes, S.; Sanchez-del-Campo, L.; Cabezas-Herrera, J.; Xiaofeng, W.; Cenis, J.L.; Rodriguez-Lopez, J.N. Purification and kinetic properties of human recombinant dihydrofolate reductase produced in Bombyx mori chrysalides (2010), Appl. Biochem. Biotechnol., 162, 1834-1846.
[Lee 2010] Lee, J.; Yennawar, N.H.; Gam, J.; Benkovic, S.J. Kinetic and structural characterization of dihydrofolate reductase from Streptococcus pneumoniae (2010), Biochemistry, 49, 195-206.
[Schormann 2010] Schormann, N.; Velu, S.E.; Murugesan, S.; Senkovich, O.; Walker, K.; Chenna, B.C.; Shinkre, B.; Desai, A.; Chattopadhyay, D. Synthesis and characterization of potent inhibitors of Trypanosoma cruzi dihydrofolate reductase (2010), Bioorg. Med. Chem., 18, 4056-4066.
[Sun 2011] Sun, S.; Gui, Y.; Jiang, Q.; Song, H. Dihydrofolate reductase is required for the development of heart and outflow tract in zebrafish (2011), Acta Biochim. Biophys. Sin., 43, 957-969.
[Beierlein 2010] Beierlein, J.M.; Karri, N.G.; Anderson, A.C. Targeted mutations of Bacillus anthracis dihydrofolate reductase condense complex structure-activity relationships (2010), J. Med. Chem., 53, 7327-7336.
[Cody 2015] Cody, V.; Pace, J.; Namjoshi, O.; Gangjee, A. Structure-activity correlations for three pyrido[2,3-d]pyrimidine antifolates binding to human and Pneumocystis carinii dihydrofolate reductase (2015), Acta Crystallogr. Sect. F, 71, 799-803 .
[Serrao 2017] Serrao, V.; Romanello, L.; Cassago, A.; de Souza, J.; Cheleski, J.; DeMarco, R.; Brandao-Neto, J.; Pereira, H. Structure and kinetics assays of recombinant Schistosoma mansoni dihydrofolate reductase (2017), Acta Trop., 170, 190-196 .
[Cody 2013] Cody, V.; Pace, J.; Queener, S.; Adair, O.; Gangjee, A. Kinetic and structural analysis for potent antifolate inhibition of Pneumocystis jirovecii, Pneumocystis carinii, and human dihydrofolate reductases and their active-site variants (2013), Antimicrob. Agents Chemother., 57, 2669-2677 .
[Lamb 2014] Lamb, K.M.; Lombardo, M.N.; Alverson, J.; Priestley, N.D.; Wright, D.L.; Anderson, A.C. Crystal structures of Klebsiella pneumoniae dihydrofolate reductase bound to propargyl-linked antifolates reveal features for potency and selectivity (2014), Antimicrob. Agents Chemother., 58, 7484-7491 .
[Hughes 2015] Hughes, L.; Carton, R.; Minguzzi, S.; McEntee, G.; Deinum, E.E.; OConnell, M.J.; Parle-McDermott, A. An active second dihydrofolate reductase enzyme is not a feature of rat and mouse, but they do have activity in their mitochondria (2015), FEBS Lett., 589, 1855-1862 .
[Garro Martinez 2017] Garro Martinez, J.; Andrada, M.; Vega-Hissi, E.; Garibotto, F.; Nogueras, M.; Rodri­guez, R.; Cobo, J.; Enriz, R.; Estrada, M. Dihydrofolate reductase inhibitors a quantitative structure-activity relationship study using 2D-QSAR and 3D-QSAR methods (2017), Med. Chem. Res., 26, 247-261 .
[Lim 2014] Lim, S.I.; Mizuta, Y.; Takasu, A.; Kim, Y.H.; Kwon, I. Site-specific bioconjugation of a murine dihydrofolate reductase enzyme by copper(I)-catalyzed azide-alkyne cycloaddition with retained activity (2014), PLoS ONE, 9, e98403 .
[Wang 2016] Wang, N.; McCammon, J.A. Substrate channeling between the human dihydrofolate reductase and thymidylate synthase (2016), Protein Sci., 25, 79-86 .
[Lee 2021] Lee, S.Y.; Baek, M.; Lee, G.M. Comprehensive characterization of dihydrofolate reductase-mediated gene amplification for the establishment of recombinant human embryonic kidney 293 cells producing monoclonal antibodies (2021), Biotechnol. J., 16, e2000351 .
[Adesina 2021] Adesina, A.S.; Luk, L.Y.P.; Allemann, R.K. Cryo-kinetics reveal dynamic effects on the chemistry of human dihydrofolate reductase (2021), ChemBioChem, 22, 2410-2414 .
[BRENDA reference 764628] BRENDA reference 764628 
[Khiralla 2019] Khiralla, G.; El-Tarras, A.; Elhariry, H. Dihydrofolate reductase thermosensitive (ts-dfrA) mutant induces dihydrofolate overproduction by Lactobacillus plantarum (2019), Food Biotechnol., 33, 17-33 .
[Burton 2018] Burton, M.; Abanobi, C.; Wang, K.; Ma, Y.; Rasche, M. Substrate specificity analysis of dihydrofolate/dihydromethanopterin reductase homologs in methylotrophic alpha-proteobacteria (2018), Front. Microbiol., 9, 2439 .
[Uddin 2020] Uddin, N.; Ahmed, S.; Khan, A.M.; Mazharol Hoque, M.; Halim, M.A. Halogenated derivatives of methotrexate as human dihydrofolate reductase inhibitors in cancer chemotherapy (2020), J. Biomol. Struct. Dyn., 38, 901-917 .
[DeJarnette 2020] DeJarnette, C.; Luna-Tapia, A.; Estredge, L.R.; Palmer, G.E. Dihydrofolate reductase is a valid target for antifungal development in the human pathogen Candida albicans (2020), mSphere, 5, e00374 .